Pathway: pentose phosphate pathway
Organism: Renibacterium salmoninarum (strain ATCC 33209 / DSM 20767 / JCM 11484 / NBRC 15589 / NCIMB 2235)

Class: Carbohydrate degradation

Sub-pathway: D-glyceraldehyde 3-phosphate and beta-D-fructose 6-phosphate from D-ribose 5-phosphate and D-xylulose 5-phosphate (non-oxidative stage)
Step 2 of 3: Transaldolase, gene tal (RSal33209_2247), UniProt A9WT40, EC 2.2.1.2
  D-sedoheptulose 7-phosphate + D-glyceraldehyde 3-phosphate = D-erythrose 4-phosphate + beta-D-fructose 6-phosphate [RHEA:17053]
  Location: Cytoplasm
  Function: Transaldolase involved in the non-oxidative phase in the pentose phosphate pathway. Catalyzes the reversible conversion of sedoheptulose-7-phosphate and D-glyceraldehyde 3-phosphate into erythrose-4-phosphate and beta-D-fructose 6-phosphate. Transaldolase is important for the balance of metabolites in the pentose-phosphate pathway.
  Evidence for the pathway: by sequence model
